WDR37 (WD repeat domain 37)
Signalling relations curated in SPIKE. Organism: Homo sapiens.

- Upstream: MIR141 inhibits (-) WDR37. Luciferase activity assay [Hyun 2009, PMID 20005803]
- Upstream: MIR200A inhibits (-) WDR37. Luciferase activity assay [Hyun 2009, PMID 20005803]
- Upstream: MIR200B inhibits (-) WDR37. Luciferase activity assay [Hyun 2009, PMID 20005803]
- Upstream: MIR429 inhibits (-) WDR37. Luciferase activity assay [Hyun 2009, PMID 20005803]
- Upstream: MYC inhibits (-) WDR37 by transcription regulation. MYC putative target genes [Zeller 2006, PMID 17093053]
- Interacts with: REL (Y2H) [PMID 17145710]; EWSR1 (IP) [PMID 16189514, 16713569]; SFN [PMID 15778465]